Cyclopentamine (INN)
KEGG drug D07370

Properties:
- Formula: C9H19N
- Exact mass: 141.1518
- Mol weight: 141.25

Efficacy:
- Vasoconstrictor

Classification:
- Anatomical Therapeutic Chemical (ATC) classification > R RESPIRATORY SYSTEM > R01 NASAL PREPARATIONS > R01A DECONGESTANTS AND OTHER NASAL PREPARATIONS FOR TOPICAL USE > R01AA Sympathomimetics, plain > R01AA02 Cyclopentamine

Comment:
- Nasal decongestant
- ATC code: R01AA02

Cross-references:
- CAS: 102-45-4
- PubChem: 51091706
- LigandBox: D07370
- NIKKAJI: J5.008C
